Type: protein
Organism: Homo sapiens

Curated causal relations that act on it:
- Ub:E2 (complex: E2 conjugating enzyme, Ubiquitin) up-regulates the activity of [this protein] by ubiquitination.
  Evidence (PMID 34199813; Homo sapiens): The ubiquitination process is mediated sequentially by three classes of enzymes consisting of a Ub-activating enzyme E1, a Ub-conjugating enzyme E2, and a Ub ligase E3. Ub is first activated by E1 in an adenosine 5′-triphosphate (ATP)-dependent manner t

Regulated entity: PEX10
Identifier: O60683
Protein name: Peroxisome biogenesis factor 10